Type: synthetic organic, approved drug

Targets:
- M1 receptor [Chrm1] (agonist; pEC50 6.4; rat; PMID 7620715, 9622546)
- M2 receptor [Chrm2] (agonist; pKi 7.2; rat; PMID 7620715, 9622546)
- M3 receptor [Chrm3] (agonist; pEC50 6.9; rat; PMID 7620715, 9622546)
- M4 receptor [Chrm4] (agonist; pKi 5.8; rat; PMID 7620715, 9622546)
- M5 receptor [CHRM5] (agonist, non-selective; human; PMID 7620715)

Ligand: methacholine